FBP1
Organism: Homo sapiens
Identifier: P09467
Protein name: Fructose-1,6-bisphosphatase 1

Regulation collected from pathway and interaction resources:
PIM2 (Serine/threonine-protein kinase pim-2) acts on FBP1 [PhosphoSite, Sparser; PMID 32754266, 33931981]
TRIM28 (Transcription intermediary factor 1-beta) inhibits FBP1 [HINT, SIGNOR; PMID 28394358, 30201002]
ULK1 (Serine/threonine-protein kinase ULK1) inhibits FBP1 [PhosphoSite, SIGNOR; PMID 27153534]
ULK2 (Serine/threonine-protein kinase ULK2) inhibits FBP1 [SIGNOR; PMID 27153534]
Signalling regulators without a cited paper, each activates FBP1: FOXO1, IFNG, RIPK3, SUCLA2 [Wang]
E2F4 (Transcription factor E2F4) regulates transcription of FBP1 [HTRIdb; PMID 17531812]
NFKB1 (Nuclear factor NF-kappa-B p105 subunit) induces transcription of FBP1 [RegNetwork, TFactS, TRED, TRRUST, DoRothEA confidence A; PMID 11023824]
NPM1 (Nucleophosmin) represses transcription of FBP1 [SIGNOR; PMID 30616754]
RELA (Transcription factor p65) induces transcription of FBP1 [TRRUST, DoRothEA confidence D; PMID 11023824]
SP1 (Transcription factor Sp1) induces transcription of FBP1 [TRRUST, DoRothEA confidence D; PMID 11023824]
SP3 (Transcription factor Sp3) induces transcription of FBP1 [TRRUST, DoRothEA confidence D; PMID 11023824]
USF1 (Upstream stimulatory factor 1) induces transcription of FBP1 [RegNetwork, TRED, TRRUST, DoRothEA confidence A; PMID 11023824]
USF2 (Upstream stimulatory factor 2) induces transcription of FBP1 [RegNetwork, TRED, TRRUST, DoRothEA confidence A; PMID 11023824]
ZEB1 (Zinc finger E-box-binding homeobox 1) represses transcription of FBP1 [SIGNOR; PMID 30616754]
ZFX (Zinc finger X-chromosomal protein) represses transcription of FBP1 [SIGNOR; PMID 30616754]
hsa-miR-18a-5p targets the mRNA of FBP1 [miRTarBase; PMID 33557774]
hsa-miR-21* targets the mRNA of FBP1 [miRTarBase; PMID 34221869]
Phosphorylation at Ser63 by ULK2 [SIGNOR; PMID 27153534]; ULK1 [PhosphoSite, SIGNOR; PMID 27153534]
Phosphorylation at Ser88 by ULK2 [SIGNOR; PMID 27153534]; ULK1 [PhosphoSite, SIGNOR; PMID 27153534]
Phosphorylation at Ser144 by PIM2 [PhosphoSite, Sparser; PMID 32754266, 33931981]
Binding partners, no direction known: ACTN1 [HPRD, SPIKE; PMID 12507293, 16713569]; ASCC2 [HPRD, SPIKE; PMID 16169070]; ATP5MF [HPRD, SPIKE; PMID 16169070]; BIN1 [HPRD, IntAct, Lit-BM-17; PMID 16275660]; EPAS1 [DIP, IntAct; PMID 25043030]; FBP1 [BioGRID, HINT, HPRD, HuRI, IntAct, Lit-BM-17; PMID 2164670, 16442285, 16446092, 18650089, 19762234, 19969452, 20045638, 21550236, 24128068, 25502805, 25910212, 27841754, 32375478, 32820629, 35059131, 35786925, 7961695, 16169070, 16189514, 21516116, 25416956, 31515488, 32296183]; FBP2 [HINT, HuRI, IntAct; PMID 25910212, 33961781, 25416956, 28514442, 31515488, 32296183]; FOXO1 [KEGG]; FXR2 [HPRD, SPIKE; PMID 16189514, 16713569]; HSPA8 [HPRD, SPIKE; PMID 16169070]; LNX1 [HPRD, SPIKE; PMID 16189514, 16713569]; PCNX4 [HPRD, SPIKE; PMID 16189514]; RNF183 [HPRD, SPIKE; PMID 16189514]

Intercellular roles and location: intracellular, transmembrane